PSMC6 (Homo sapiens): relations recorded in Comparative Toxicogenomics Database
Pathway Commons computed the links between genes from records about chemicals. Many just mean that two genes share a chemical or a treatment in the cited papers.

PSMC6 has its expression controlled by TNF.
PSMC6 is affected by 2,6-di-tert-butyl-4-methylphenol [PMID 12470298]; 2-palmitoylglycerol [PMID 37199045]; 3,3',5,5'-tetrabromobisphenol A [PMID 31675489]; 4,4'-sulfonyldiphenol [PMID 34186270]; Arsenic [PMID 21291286]; Bisphenol B [PMID 34186270]; Delta(9)-tetrahydrocannabinol [PMID 29691375]; N(alpha)-methyl-L-tryptophan [PMID 31054353]; N-benzyloxycarbonyl-L-leucyl-L-leucyl-L-leucinal [PMID 31806706]; Resveratrol [PMID 23557933]; acetylsalicylic acid [PMID 11906190]; acrolein [PMID 32699268]; alpha-pinene [PMID 32699268]; atrazine [PMID 22378314]; bisphenol A [PMID 29275510, 33221593, 36851052]; bisphenol F [PMID 34186270]; butylated hydroxyanisole [PMID 12470298]; cadmium atom [PMID 35301059]; clothianidin [PMID 31626844]; cobalt dichloride [PMID 19376846, 24386269, 24612858]; copper(II) sulfate [PMID 19549813]; decabromodiphenyl ether [PMID 31675489]; dicrotophos [PMID 28302478]; doxorubicin [PMID 29803840]; elesclomol [PMID 18723479].
PSMC6 is affected by hydralazine [PMID 17183730]; hydrogen peroxide [PMID 20044591]; ivermectin [PMID 32959892]; kojic acid [PMID 16595896]; methylmercury compound [PMID 18959786]; mifepristone [PMID 17584828]; ozone [PMID 32699268, 35430440]; rotenone [PMID 33512557]; sodium arsenite [PMID 33939924]; temozolomide [PMID 31758290]; valproic acid [PMID 17183730, 23179753, 27188386, 29154799]; volatile organic compound [PMID 32699268].
PSMC6 is in a complex with CAPRIN1.